MCM10
Type: protein
Organism: Homo sapiens
Identifier: Q7L590
Protein name: Protein MCM10 homolog

Targets:
- MCM10 down-regulates RECQL4 by binding. PMID 19696745
- MCM10 stabilizes POLA1 by relocalization. PMID 19608746